Pathway figure: Simplified schema demonstrating proposed mGluR–eEF2–AMPAR pathway: Postsynaptic binding of glutamate leads to activation of ionotropic (AMPAR, NMDAR shown) and metabatropic (mGlu1/5 shown) glutamate receptors
Paper: Frequency of alcohol consumption in humans; the role of metabotropic glutamate receptors and downstream signaling pathways. J L Meyers, et al. Transl Psychiatry. 2015 Jun;5(6):e586. PMC4490281, Figure 1
Possible Homo sapiens genes, matched automatically to the figure's text: EEF2K, MTOR, ARC, EIF4E, EEF2

Caption: Simplified schema demonstrating proposed mGluR–eEF2–AMPAR pathway: Postsynaptic binding of glutamate leads to activation of ionotropic (AMPAR, NMDAR shown) and metabatropic (mGlu1/5 shown) glutamate receptors. Activation of mGlu1/5 leads to Gq activation of PLC (not shown) and the mTOR pathway that can affect the activity of Ei4FE and initiation of local RNA translation. Binding of Ca2+/CaM to EEF2K releases eEF2K-Ca/CaM complex from mGlu1/5 and scaffolding protein Homer. EEF2K-CaM phosphorylates EEF2 and switches its activity in global RNA translation to specific RNA translation including CaMK2α and Arc. CaMK2α and Arc interact with AMPARs and with downstream proteins to modulate trafficking of AMPARs in the postsynaptic membrane and regulate synaptic plasticity. AMPAR, α-amino-3-hydroxy-methyl-4-isoxasolepropionic acid receptor; CaMK2α, calcium/calmodulin-dependent protein kinase II alpha; mTOR, mechanistic target of rapamycin.
